RELN signalling
Organism: Homo sapiens
Source: CellChatDB v2

Ligand -> receptor pairs (+ joins subunits):
1. RELN -> ITGA3+ITGB1 (ecm-receptor; KEGG: hsa04512)
2. RELN -> LRP8 (ecm-receptor; PMID 14578885)
3. RELN -> VLDLR (ecm-receptor; PMID 14578885)

Ligand-side genes: RELN (Reelin)
Receptor genes: ITGA3 (Integrin alpha-3); ITGB1 (Integrin beta-1); LRP8 (Low-density lipoprotein receptor-related protein 8); VLDLR (Very low-density lipoprotein receptor)